# CodY regulon

Organism: Streptococcus mitis B6
Source: RegPrecise 3
Regulator type: Transcription factor
Regulation mode: repressor (activator)
Size: 50 genes in 22 operons
Method: comparative genomics reconstruction; positions are relative to the first gene's start codon

Regulated operons:
- gdhA. Site: AATTTTTAGAAAATT at -95 (score 5.5). Genes: gdhA (smi_0814): NADP-specific glutamate dehydrogenase (EC 1.4.1.4).
- nrgA-nrgB. Site: AATTATCAAAAAATT at -93 (score 5.2). Genes: nrgA (smi_0683): Ammonium transporter; nrgB (smi_0684): Nitrogen regulatory protein P-II.
- codY-pncA. Site: AATTTTCAGATAATT at -71 (score 5.6). Genes: codY (smi_0687): Nutrient limitation global transcriptional regulator CodY, CodY family; pncA (smi_0688): Nicotinamidase (EC 3.5.1.19).
- ubiE. Site: AATTGTCAGATAATA at -56 (score 4.7). Genes: ubiE (smi_1568): SAM-dependent methyltransferase.
- leuA-leuB-ygaE-leuC-leuD-yfjA. Site: AATTTTCAGAAAATA at -259 (score 5.3). Genes: leuA (smi_1218): 2-isopropylmalate synthase (EC 2.3.3.13); leuB (smi_1217): 3-isopropylmalate dehydrogenase (EC 1.1.1.85); ygaE (smi_1216): Predicted transmembrane protein; leuC (smi_1215): 3-isopropylmalate dehydratase large subunit (EC 4.2.1.33); leuD (smi_1214): 3-isopropylmalate dehydratase small subunit (EC 4.2.1.33); yfjA (smi_1213): Conserved hypothetical protein.
- oppA2-oppB2-oppC2-oppD2-oppF2. Site: AATATTCTGAAAATT at -83 (score 5.6). Genes: oppA2 (smi_0322): Oligopeptide ABC transporter, substrate-binding protein (TC 3.A.1.5.1); oppB2 (smi_0323): Oligopeptide ABC transporter, permease protein 1 (TC 3.A.1.5.1); oppC2 (smi_0324): Oligopeptide ABC transporter, permease protein 2 (TC 3.A.1.5.1); oppD2 (smi_0325): Oligopeptide ABC transporter, ATP-binding protein 1 (TC 3.A.1.5.1); oppF2 (smi_0326): Oligopeptide ABC transporter, ATP-binding protein 2 (TC 3.A.1.5.1).
- oppA2. Site: AAAATTCAGAAAATT at -71 (score 5.3). Genes: oppA2 (smi_1758): Oligopeptide ABC transporter, substrate-binding protein (TC 3.A.1.5.1).
- thrC. Site: AATTTTCTGAAAAAT at -57 (score 5.4). Genes: thrC (smi_0193): Threonine synthase (EC 4.2.3.1).
- ilvE. Site: AATTTTCTGAAAATT at -88 (score 5.8). Genes: ilvE (smi_0906): Branched-chain amino acid aminotransferase (EC 2.6.1.42).
- ilvB-ilvN-ilvC-ilvA. Site: AAAATTCAGAAAATT at -93 (score 5.3). Genes: ilvB (smi_1825): Acetolactate synthase large subunit (EC 2.2.1.6); ilvN (smi_1824): Acetolactate synthase small subunit (EC 2.2.1.6); ilvC (smi_1823): Ketol-acid reductoisomerase (EC 1.1.1.86); ilvA (smi_1822): Threonine dehydratase (EC 4.3.1.19).
- ilvD. Site: AATTTTCTGAAAATT at -85 (score 5.8). Genes: ilvD (smi_0113): Dihydroxy-acid dehydratase (EC 4.2.1.9).
- acuB. Site: ACTTTTCTGAATTTT at -92 (score 4.7). Genes: acuB (smi_1410): Acetoin utilization protein AcuB.
- mutR. Site: AAGTGTCAGAATATT at -69 (score 4.6). Genes: mutR (smi_1950): Predicted transcriptional regulator, Xre family.
- hom-thrB. Site: AATTTTCACAAAATT at -56 (score 5.2). Genes: hom (smi_0773): Homoserine dehydrogenase (EC 1.1.1.3); thrB (smi_0774): Homoserine kinase (EC 2.7.1.39).
- efeO-efeB-efeU-tatC-tatA. Site: AATTTTCTGACAATT at -92 (score 5.4). Genes: efeO (smi_1278): Ferrous iron transport periplasmic protein EfeO, contains peptidase-M75 domain and (frequently) cupredoxin-like domain; efeB (smi_1277): Ferrous iron transport peroxidase EfeB; efeU (smi_1276): Ferrous iron transport permease EfeU; tatC (smi_1275): Twin-arginine translocation protein TatC; tatA (smi_1274): Twin-arginine translocation protein TatA.
- scpC. Site: AATTTTCAGATAATT at -57 (score 5.6). Genes: scpC (smi_1398): Serine endopeptidase ScpC (EC 3.4.21.-).
- ymdE. Site: AAAATTCTGAAAATT at 4 (score 5.3). Genes: ymdE (smi_1990): Conserved hypothetical protein.
- dtpT. Site: ATTTTTCAGAAAATT at -64 (score 5.4). Genes: dtpT (smi_1779): Di- and tripeptide permease DtpT.
- str1582-str1581-str1580-str1579. Site: AAATTTCAGAAATTT at -124 (score 5.3). Genes: str1582 (smi_1436): Predicted amino acid ABC transporter, permease protein 1; str1581 (smi_1437): Predicted amino acid ABC transporter, permease protein 2; str1580 (smi_1438): Predicted amino acid ABC transporter, ATP-binding protein; str1579 (smi_1439): Predicted amino acid ABC transporter, substrate-binding protein.
- livK-livH-livM-livG-livF. Site: AATTTTCTGATAATT at -61 (score 5.6). Genes: livK (smi_1415): Branched-chain amino acids ABC transporter, substrate-binding protein (TC 3.A.1.4.1); livH (smi_1414): Branched-chain amino acids ABC transporter, permease protein 1 (TC 3.A.1.4.1); livM (smi_1413): Branched-chain amino acids ABC transporter, permease protein 2 (TC 3.A.1.4.1); livG (smi_1412): Branched-chain amino acids ABC transporter, ATP-binding protein 1 (TC 3.A.1.4.1); livF (smi_1411): Branched-chain amino acids ABC transporter, ATP-binding protein 2 (TC 3.A.1.4.1).
- rpoB-rpoC. Site: AAGATTCTGAAAATT at -113 (score 5). Genes: rpoB (smi_1847): DNA-directed RNA polymerase beta subunit (EC 2.7.7.6); rpoC (smi_1846): DNA-directed RNA polymerase beta' subunit (EC 2.7.7.6).
- asd-dapA. Site: AATTTTTAGAAAATT at -31 (score 5.5). Genes: asd (smi_1133): Aspartate-semialdehyde dehydrogenase (EC 1.2.1.11); dapA (smi_1132): Dihydrodipicolinate synthase (EC 4.2.1.52).

Biological process: Amino acid metabolism
Effector: Guanosine triphosphate; Branched-chain amino acids
Regulator family: CodY
Regulator locus tag: smi_0687
Regulog: CodY - Streptococcaceae
